Chloroacetaldehyde
KEGG compound C06754
Also called: 2-Chloroethanal

Properties
  Formula: C2H3ClO
  Exact mass: 77.9872
  Mol weight: 78.50

Reactions
  2-Chloroethanol + 2 Ferricytochrome c <=> Chloroacetaldehyde + 2 Ferrocytochrome c + 2 H+ (R05285, EC 1.1.2.8)
  Chloroacetaldehyde + NAD+ + H2O <=> Chloroacetic acid + NADH + H+ (R05286, EC 1.2.1.3)
  Cyclophosphamide <=> Dechloroethylcyclophosphamide + Chloroacetaldehyde (R08276, EC 1.14.14.-)
  Ifosfamide <=> Dechloroethylcyclophosphamide + Chloroacetaldehyde (R08286, EC 1.14.14.1, 1.14.14.-)
  Ifosfamide <=> 2-Dechloroethylifosfamide + Chloroacetaldehyde (R08287, EC 1.14.14.1, 1.14.14.-)
  2-Chloroethanol + 2 Ferricytochrome cL <=> Chloroacetaldehyde + 2 Ferrocytochrome cL + 2 H+ (R09128, EC 1.1.2.7)

Pathways
  Chloroalkane and chloroalkene degradation (map00625)
  Drug metabolism - cytochrome P450 (map00982)
  Metabolic pathways (map01100)
  Microbial metabolism in diverse environments (map01120)
  Chemical carcinogenesis - DNA adducts (map05204)

Cross-references
  CAS: 107-20-0
  PubChem: 8975
  ChEBI: 27871
  J-GLOBAL: J4.060F
